Nek9: innate immunity interactions
Curated in InnateDB. Organism: Mus musculus.

Eed physically associates with Nek9 (physical association). coimmunoprecipitation, stem cell, embryo, PMID 24457600